Pathway figure: Comparative genomic reconstruction of L-gulonate and related uronic acid catabolic pathways and regulons in gammaproteobacteria
Paper: Prediction of enzymatic pathways by integrative pathway mapping. Sara Calhoun, et al. eLife. 2018;7:e31097. PMC5788505, SF4_2

Caption: (A) Genomic context of L-gulonate, D-glucuronate, and L-galactonate utilization genes and regulons in 45 bacteria from the Pasteurellales lineage. The L-gulonate catabolic pathway from H. influenzae Rd KW20 was projected onto the pathogenic gammaproteobacteria, using the subsystems approach in the SEED genomic platform (). Analysis of the adjacent metabolic pathways for use of hexuronates (D-glucuronate, D-galacturonate) and another 6-carbon aldonic acid (L-galactonate) revealed that the signature enzymes for the L-gulonate and the D-glucuronate (GlcA) pathways are the L-gulonate dehydrogenase; the GulD and the GlcA isomerases; and UxaC, respectively. Predicted sugar utilization phenotypes are given in parentheses. Among 21 analyzed strains of H. influenzae, 17 strains possess the uronate catabolic genes. Genes with the same functional roles are marked in matching colors. Pairwise similarity between orthologs in different H. influenzae strains is highlighted by light green (>95% protein identity), yellow (>50%), and pink (<50%). Tripartite TRAP transporters are shown by magenta arrows. Experimentally defined specificities of TRAP SBPs are indicated for gulP/uxuP/lgoP (LGul, L-gulonate, GlcA, D-glucuronate, LGal, L-galactonate), these genes are outlined in red and their locus tags are given below. Transcriptional regulators are shown by black arrows. Predicted DNA-binding sites of GulR and UxuR regulators are shown by black pins, and their common DNA motif is shown as a logo. For reconstruction of UxaR and GulR regulons, we used an established comparative genomics approach, based on identification of candidate regulator-binding sites using RegPredict tool (). LGul pathway gene organization is conserved in 8 out of 21 hr. influenza strains into a single genetic locus containing two divergently transcribed operons, gulD-gulPQM-kdgK-uxuB-kdgA and gulR-uxuA, that are controlled by candidate GulR-binding sites in their common promoter region. Glucuronide hydrolases from different families are shown by white arrows. (B) Genomic context of D-glucuronate and D-galacturonate utilization genes and regulons in E. coli K-12. (C) Reconstructed metabolic pathways for utilization of hexuronic and aldonic acids. Solid and broken arrows indicate enzymatic reactions and transport, respectively. The TRAP and MFS transporter families are indicated by red stars and squares, respectively. (D) Genomic context of GulD orthologs in Enterobacteria. The uncharacterized genes gulT and gulR-II encode a novel MFS-transporter and a GntR-family regulator that are likely specific to L-gulonate. (E) Phylogenetic tree for selected zinc-dependent dehydrogenases from the COG1063 family. The analyzed GulD orthologs from the Pasteurellales and Enterobacteria are 62% identical to each other, while within the Pasteurellales lineage all GulDs are >70 identical. The previously characterized L-gulonate-specific dehydrogenases from E. coli K-12 and Halomonas spp. () belong to the RspB branch, which is distinct from the GulD branch established in this work.
